Organism: Methylorubrum populi (strain ATCC BAA-705 / NCIMB 13946 / BJ001) (Methylobacterium populi)

Member: S-adenosylmethionine:tRNA ribosyltransferase-isomerase, gene queA (Mpop_3268), UniProt B1ZIL2, EC 2.4.99.17
  7-aminomethyl-7-carbaguanosine(34) in tRNA + S-adenosyl-L-methionine = epoxyqueuosine(34) in tRNA + adenine + L-methionine + 2 H(+) [RHEA:32155]
  Location: Cytoplasm
  Evidence for the pathway: by sequence model
Member: NADPH-dependent 7-cyano-7-deazaguanine reductase, gene queF (Mpop_2906), UniProt B1ZEJ7, EC 1.7.1.13
  7-aminomethyl-7-carbaguanine + 2 NADP(+) = 7-cyano-7-carbaguanine + 2 NADPH + 3 H(+) [RHEA:13409]
  Location: Cytoplasm
  Function: Catalyzes the NADPH-dependent reduction of 7-cyano-7-deazaguanine (preQ0) to 7-aminomethyl-7-deazaguanine (preQ1).
  Evidence for the pathway: by sequence model

Pathway: tRNA-queuosine biosynthesis (trna modification) in Methylorubrum populi (strain ATCC BAA-705 / NCIMB 13946 / BJ001) (Methylobacterium populi).
